Enzyme: 2,3-bis-O-geranylgeranyl-sn-glycerol 1-phosphate reductase [NAD(P)H]
EC 1.3.1.101
Class: Oxidoreductases > Acting on the CH-CH group of donors > With NAD+ or NADP+ as acceptor
Systematic name: 2,3-bis-(O-phytany)l-sn-glycerol 1-phosphate:NAD(P)+ oxidoreductase
Also called: digeranylgeranylglycerophospholipid reductase; Ta0516m (gene name); DGGGPL reductase; 2,3-digeranylgeranylglycerophospholipid reductase

## Reaction
  2,3-bis-(O-phytanyl)-sn-glycerol 1-phosphate + 8 NAD(P)+ = 2,3-bis-(O-geranylgeranyl)-sn-glycerol 1-phosphate + 8 NAD(P)H + 8 H+

## Reactions in KEGG
  2,3-Bis-(O-phytanyl)-sn-glycerol 1-phosphate + 8 NAD+ <=> 2,3-Bis-(O-geranylgeranyl)-sn-glycerol 1-phosphate + 8 NADH + 8 H+ (R10325)
  2,3-Bis-(O-phytanyl)-sn-glycerol 1-phosphate + 8 NADP+ <=> 2,3-Bis-(O-geranylgeranyl)-sn-glycerol 1-phosphate + 8 NADPH + 8 H+ (R10326)

## Substrates
  2,3-bis-(O-phytanyl)-sn-glycerol 1-phosphate; NAD+; NADP+

## Products
  2,3-bis-(O-geranylgeranyl)-sn-glycerol 1-phosphate; NADH; NADPH; H+

## Pathways
  Glycerophospholipid metabolism (map00564)
  Biosynthesis of secondary metabolites (map01110)

## Comment
  A flavoprotein (FAD). The enzyme from the archaeon Thermoplasma acidophilum is involved in the biosynthesis of membrane lipids. In vivo the reaction occurs in the reverse direction with the formation of 2,3-bis-O-phytanyl-sn-glycerol 1-phosphate. cf. EC 1.3.7.11, 2,3-bis-O-geranylgeranyl-sn-glycero-phospholipid reductase.

## Orthologs
  digeranylgeranylglycerophospholipid reductase (GGR, K17830)

## History
  EC 1.3.1.101 created 2013

## References
  Nishimura Y and Eguchi T. Biosynthesis of archaeal membrane lipids: digeranylgeranylglycerophospholipid reductase of the thermoacidophilic archaeon Thermoplasma acidophilum. J Biochem 139:1073-81 (2006) PMID:16788058
  Nishimura Y and Eguchi T. Stereochemistry of reduction in digeranylgeranylglycerophospholipid reductase involved in the biosynthesis of archaeal membrane lipids from Thermoplasma acidophilum. Bioorg Chem 35:276-83 (2007) PMID:17275067
  Xu Q et al. Insights into substrate specificity of geranylgeranyl reductases revealed by the  structure of digeranylgeranylglycerophospholipid reductase, an essential enzyme in the biosynthesis of archaeal membrane lipids. J Mol Biol 404:403-17 (2010) PMID:20869368
